Ortholog: rifampin ADP-ribosylating transferase
KEGG ortholog K21288
Symbol: arr2

Functional classification
  KEGG Orthology (KO) > Brite Hierarchies > Protein families: signaling and cellular processes > Antimicrobial resistance genes
  Antimicrobial resistance genes > Gene variants > Rifamycin resistance genes > ADP-ribosyl transferases

References
  Tribuddharat C and Fennewald M. Integron-mediated rifampin resistance in Pseudomonas aeruginosa. Antimicrob Agents Chemother 43:960-2 (1999) doi:10.1128/AAC.43.4.960
